phospholipid-hydroperoxide glutathione peroxidase
EC 1.11.1.12
Class: Oxidoreductases > Acting on a peroxide as acceptor > Peroxidases
Systematic name: glutathione:lipid-hydroperoxide oxidoreductase
Also called: peroxidation-inhibiting protein; PHGPX; peroxidation-inhibiting protein:peroxidase,glutathione (phospholipid hydroperoxide-reducing); phospholipid hydroperoxide glutathione peroxidase; hydroperoxide glutathione peroxidase

Reaction:
  2 glutathione + a hydroperoxy-fatty-acyl-[lipid] = glutathione disulfide + a hydroxy-fatty-acyl-[lipid] + H2O

Reactions in KEGG:
  2 Glutathione + 5(S)-HPETE <=> Glutathione disulfide + 5(S)-HETE + H2O (R07034)
  2 Glutathione + 15(S)-HPETE <=> Glutathione disulfide + (15S)-15-Hydroxy-5,8,11-cis-13-trans-eicosatetraenoate + H2O (R07035)
  2 Glutathione + 12(S)-HPETE <=> Glutathione disulfide + 12(S)-HETE + H2O (R13043)
  Lipid hydroperoxide + 2 Glutathione <=> Lipid + Glutathione disulfide + 2 H2O (R03167)

Substrates:
  glutathione; hydroperoxy-fatty-acyl-[lipid]

Products:
  glutathione disulfide; hydroxy-fatty-acyl-[lipid]; H2O

Pathways:
  Glutathione metabolism (map00480)
  Arachidonic acid metabolism (map00590)
  Metabolic pathways (map01100)

Comment:
  A protein containing a selenocysteine residue. The products of action of EC 1.13.11.12 lipoxygenase on phospholipids can act as acceptors; H2O2 can also act, but much more slowly (cf. EC 1.11.1.9 glutathione peroxidase).

Orthologs:
  phospholipid-hydroperoxide glutathione peroxidase (GPX4, K05361): human GPX4

History:
  EC 1.11.1.12 created 1989, modified 2015

References:
  Ursini F et al. The selenoenzyme phospholipid hydroperoxide glutathione peroxidase. Biochim Biophys Acta 839:62-70 (1985) PMID:3978121
  Schnurr K et al. The selenoenzyme phospholipid hydroperoxide glutathione peroxidase controls the activity of the 15-lipoxygenase with complex substrates and preserves the specificity of the oxygenation products. J Biol Chem 271:4653-8 (1996) PMID:8617728
